Type: protein
Organism: Homo sapiens

Targets:
1. [this protein] up-regulates the activity of ETV5 by phosphorylation. PMID 24958772
2. [this protein] up-regulates MAP3K5 by phosphorylation. PMID 16316999
3. [this protein] up-regulates the activity of TP53 by phosphorylation. PMID 19640899

Regulator: SLK
Identifier: Q9H2G2
Protein name: STE20-like serine/threonine-protein kinase